Curated chemical-gene interactions, Comparative Toxicogenomics Database
Organism: Danio rerio

The compound results in decreased methylation of promoter:
- cyp19a1b, ddx4, vtg1 (PMID 26712470)

Interactions in context:
- the compound inhibits the reaction [[Toluene co-treated with Xylenes co-treated with ethylbenzene co-treated with Benzene co-treated with Styrene co-treated with Formaldehyde] results in decreased expression of HGFA mRNA] (PMID 38070821)

Effects on cell and tissue processes:
- the compound affects DNA methylation, in Embryo, Nonmammalian (PMID 26712470)

Compound: Azacitidine (MeSH D001374)
